PCBP1: pathway-derived functional interactions
Reactome functional interaction network. Organism: Homo sapiens.

PCBP1 acts on [catalysis, same complex, shared input] ACIN1, AQR, BCAS2, BUD13, BUD31, C9ORF78, CACTIN, CASC3, CCAR1, CCDC12, CDC40, CDC5L, CHERP, CRNKL1, CTNNBL1, CWC15, CWC22, CWC25, CWC27, DDX41, DDX42, DDX46, DHX16, DHX35, DHX38, DHX8, DNAJC8, EIF4A3, FAM32A, FAM50A, GPATCH1, GPKOW, HSPA8, ISY1, LENG1, MAGOH, MAGOHB, MFAP1, NKAP, NSRP1, PHF5A, PLRG1, PNN, PPIE, PPIG, PPIL1, PPIL2, PPIL3, PPIL4, PPP1R8, PPWD1, PRCC, PRKRIP1, PRPF18, PRPF19, PRPF38A, PUF60, RBM17, RBM22, RBM5, RBM8A, RBMX2, RNF113A, RNPS1, SAP18, SDE2, SF3A1, SF3A2, SF3A3, SF3B1, SF3B2, SF3B3, SF3B4, SF3B5, SF3B6, SLU7, SMNDC1, SNIP1, SNRPA1, SNRPB2, SNRPN, SNW1, STEEP1, SYF2, TCERG1, U2SURP, UBL5, UPF3B, WBP4, WDR70, XAB2, YJU2, ZMAT2, ZNF830.
PCBP1 acts on [catalysis, shared input] CWF19L2, GCFC2, TFIP11.
PCBP1 acts on and is acted on by [catalysis, same complex, shared input] DHX15, PQBP1, SNRPB, SNRPD1, SNRPD2, SNRPD3, SNRPE, SNRPF, SNRPG, WBP11.
PCBP1 is acted on by [expression control] FOXA1, FOXA2, MYC.
PCBP1 is functionally linked, without direction, to [same complex, shared input] ALYREF, DDX23, DDX39B, DDX5, DHX9, EFTUD2, GTF2F1, GTF2F2, HTATSF1, IK, LSM2, LSM3, LSM4, LSM5, LSM6, LSM7, LSM8, LUC7L3, MTREX, NCBP1, NCBP2, POLR2A, POLR2B, POLR2C, POLR2D, POLR2E, POLR2F, POLR2G, POLR2H, POLR2I, POLR2J, POLR2K, POLR2L, PPIH, PRP4K, PRPF3, PRPF31, PRPF4, PRPF40A, PRPF6, PRPF8, RBM25, RBM39, RBM42, RBM7, SART1, SF1, SMU1, SNRNP200, SNRNP27, SNRNP40, SNRNP70, SNRPA, SNRPC, SNU13, SRRM1, SRRM2, SRRT, SUGP1, TXNL4A, U2AF1, U2AF1L4, U2AF2, USP39.
PCBP1 is functionally linked, without direction, to [same complex] CD2BP2, CLP1, CPSF1, CPSF2, CPSF3, CPSF4, CPSF6, CPSF7, CSTF1, CSTF2, CSTF2T, CSTF3, ELAVL1, ELAVL2, FIP1L1, FUS, HNRNPA0, HNRNPA1, HNRNPA2B1, HNRNPA3, HNRNPC, HNRNPD, HNRNPF, HNRNPH1, HNRNPH2, HNRNPK, HNRNPL, HNRNPM, HNRNPR, HNRNPU, HNRNPUL1, NUDT21, PABPN1, PAPOLA, PCBP2, PCF11, PTBP1, RBMX, SRSF1, SRSF11, SRSF2, SRSF3, SRSF4, SRSF5, SRSF6, SRSF7, SRSF9, SYMPK, WDR33, YBX1.